MNXR129720: nucleotide diphosphatase

Reaction: diphosphate (MNXM11) + thiamine phosphate (MNXM662) = dTTP (MNXM394) + H2O (WATER)
Not balanced or not checked.
Compounds:
- diphosphate (MNXM11; chebi:33019), HO7P2, charge -3, SMILES [H]OP(=O)([O-])OP(=O)([O-])[O-]
- thiamine phosphate (MNXM662; chebi:37575), C12H16N4O4PS, charge -1, SMILES CC1=NC(N)=C(C[N+]2=CSC(CCOP(=O)([O-])[O-])=C2C)C=N1
- dTTP (MNXM394; chebi:37568), C10H13N2O14P3, charge -4, SMILES CC1=CN([C@H]2C[C@H](O)[C@@H](COP(=O)([O-])OP(=O)([O-])OP(=O)([O-])[O-])O2)C(=O)NC1=O
- H2O (WATER; mnx:WATER), H2O, charge 0, SMILES [H]O[H]
EC numbers: 3.6.1; 3.6.1.9 (nucleotide diphosphatase)

The same reaction in each source database:
- SABIO-RK 10443: H2O + dTTP = Diphosphate + Thiamine monophosphate
